MNXR204639: reaction in the MetaNetX namespace

Reaction: N-(2-hydroxyethyl)docosa-7,10,13,16-tetraenamide + phosphatidate(2-) = 1-Docosatetraenoyglycerophosphoethanolamine (22:4, Delta 7, 10, 13, 16) + H2O
Not balanced or not checked.
Compounds:
- N-(2-hydroxyethyl)docosa-7,10,13,16-tetraenamide (MNXM1369325; chebi:109536), C24H41NO2, charge 0, SMILES CCCCCC=CCC=CCC=CCC=CCCCCCC(=O)NCCO
- phosphatidate(2-) (MNXM1564049; vmhM:pa_hs), C5H5O8P*2, charge -2, SMILES [*]C(=O)OCC(COP(=O)([O-])[O-])OC([*])=O
- 1-Docosatetraenoyglycerophosphoethanolamine (22:4, Delta 7, 10, 13, 16) (MNXM1560720; vmhM:pe224_hs), C27H48NO7P, charge 0, SMILES CCCCCC=CCC=CCC=CCC=CCCCCCC(=O)OCC(O)COP(=O)(O)OCCN
- H2O (WATER; mnx:WATER), H2O, charge 0, SMILES [H]O[H]

The same reaction in each source database:
- VMH DOCTETETH: Water + 1-Docosatetraenoyglycerophosphoethanolamine (22:4, Delta 7, 10, 13, 16) => phosphatidate(2-) + Docosatetraenoyl Ethanolamide (22:4, Delta 7, 10, 13, 16)
